Pathway figure: Effect of signalling pathway on NLRP3 inflammasome‐mediated pyroptosis
Paper: NLRP3 Inflammasome‐Mediated Pyroptosis in Osteoporosis: Osteoimmune Mechanisms and Therapeutic Targeting. Jiaxuan Fan, et al. J Cell Mol Med. 2025 Aug;29(16). PMC12377405, F3
Possible Homo sapiens genes, matched automatically to the figure's text: TLR4, NLRP3, GSDMD

Caption: Effect of signalling pathway on NLRP3 inflammasome‐mediated pyroptosis. TLR4, MAPK and PI3K/Akt are common upstream targets of NF‐kB, which promote pyroptosis. Piezo1 affects Ca2+ to participate in NF‐kB/NLRP3 signal expression; p2X7R activates ATP to activate NLRP3. JAK positively regulates NLRP3 inflammasome through JAK/STAT and PI3K/Akt pathways. Nrf2/HO‐1 showed an inhibitory effect. To clarify the regulatory effect of different signalling pathways on NLRP3 inflammasome in OP
